Curated chemical-gene interactions, Comparative Toxicogenomics Database
Organism: Rattus norvegicus

The compound results in decreased expression of mRNA:
- Gcg, Jun (PMID 12524409)

Interactions in context:
- the compound affects the reaction [Doxorubicin results in increased expression of CD2AP mRNA] (PMID 16636307)
- the compound inhibits the reaction [Doxorubicin results in increased expression of CD2AP protein] (PMID 16636307)
- [Fatty Acids, Unsaturated co-treated with the compound] results in increased expression of GCG mRNA (PMID 14705828)
- the compound inhibits the reaction [Doxorubicin results in decreased phosphorylation of NPHS1 protein] (PMID 19293598)
- the compound inhibits the reaction [Doxorubicin results in increased expression of NPHS1 protein] (PMID 16636307)
- the compound inhibits the reaction [Doxorubicin results in increased expression of NPHS2 mRNA] (PMID 16636307)
- the compound affects the reaction [Doxorubicin results in decreased expression of VEGFA protein] (PMID 19293598)

Compound: Prednisone (MeSH D011241)
